Text mining of the figure suggests these Homo sapiens genes: CUL3, KEAP1, CAT, TNF

Caption: Mechanism of activating the Nrf2/KEAP1 signaling pathway to counteract oxidative stress and subsequent inflammatory reactions, including mastitis, induced by LPS through the administration of bioactive compounds from an external source. Upon administration, the bioactive compound triggers the activation of Nrf2. This activated Nrf2 then translocates to the nucleus, where it forms a heterodimer with small Maf proteins (sMaf) by binding to SMAF. This Nrf2/sMaf heterodimer specifically binds to a cis-acting enhancer known as the antioxidant response element (ARE), initiating the transcription of a range of antioxidant genes. These ARE-regulated genes play a crucial role in blocking oxidative stress and inhibiting the NF-kB signaling pathway activated by LPS. Additionally, they enhance antioxidant and anti-inflammatory responses, thereby preventing inflammatory changes in mammary epithelial cells
Paper: Targeting Nrf2/KEAP1 signaling pathway using bioactive compounds to combat mastitis. Muhammad Zahoor Khan, et al. Front Immunol. 2025;16(NA). PMC11842335, F3
Pathway figure: Activating the Nrf2/KEAP1 signaling pathway to counteract oxidative stress and subsequent inflammatory reactions, including mastitis, induced by LPS through the administration of bioactive compounds from an external source
